linuron degradation

Source: MetaCyc pathway diagram

Identifier: PWY-7496

Processes:
1. H2O + linuron => CO2 + 3,4-dichloroaniline + N,O-dimethylhydroxylamine
   catalysed by: PuhB; LibA; PuhA; HylA
2. 3,4-dichloroaniline + O2 + NADPH + 2 H+ => ammonium + 4,5-dichlorobenzene-1,2-diol + NADP+
